Pathway figure: Functional outside-in signaling network of proteoglycans and matrix molecules regulating autophagy
Paper: A functional outside-in signaling network of proteoglycans and matrix molecules regulating autophagy. Thomas Neill, et al. Matrix Biol. ;100-101:118-149. PMC8355044, F1
Possible Homo sapiens genes, matched automatically to the figure's text: CD44, TLR4, EGFR, PEG3, MTOR, RHOA, VEGFA, RACK1

Caption: Autophagic signaling hub evoked by extracellular matrix components. Schematic representation of the intricate network of ECM molecules, receptors, and intracellular downstream effectors that regulate autophagy. Decorin, biglycan, endorepellin, collagen VI, kringle 5, and endostatin activate autophagy through binding to different cognate receptors or cell adhesion molecules. Laminin α2, instead, inhibits autophagy through the PI3K/AKT signaling pathway. Decorin, via binding to EGFR and Met, also induces mitophagy in cancer cells and inhibits angiogenesis. Peg3 is shown as the master regulator of autophagy as induction of its expression correlates with increased levels of LC3-positive autophagosomes. Please see the text for a detailed analysis of the illustrated signaling pathways.
